# ATXN1 (ataxin 1)

Organism: Homo sapiens
Source: CollecTRI2
Regulator class: other regulator or complex
Content: signed links from curated resources and from text mining of abstracts (ExTRI2); counts in brackets are statements of an increase or a decrease

Activated targets (1):
- CDH1 (cadherin 1): SIGNOR (2 up, 0 down); PMID 21315774
